Regulon: cg1552 regulon
Species: Corynebacterium glutamicum ATCC 13032
Database: CoryneRegNet 7

Repressed targets (2):
- cg1553: site acttactttttgatagt and tctaacaaaagtattg and tcttcatttgtgtactt, experimental, PMID 19403527
- cg1552: site tctaacaaaagtattg and acttactttttgatagt and tcttcatttgtgtactt, experimental, PMID 19403527
